TGFB 1 acts as a double-edged sword
The Effect of Low-Power Laser Therapy on the TGF/β Signaling Pathway in Chronic Kidney Disease: A Review. Behnaz Ahrabi, et al. J Lasers Med Sci. 2020 Spring;11(2):220-225. PMC7118498, Figure 2

TGF-β 1 acts as a double-edged sword. It could terminate the inflammatory response and interfere with wound healing, cell differentiation, and cell proliferation, and on the other hand, it may prevent apoptosis in myofibroblasts. TGF-β 1 increases the number of fibroblasts, converts them to myofibroblasts, and increases the extracellular matrix. Blocking the TGF-β 1 signaling pathway is an interesting and useful approach for the treatment of renal fibrosis. When the TGF-β1 ligand binds to its receptor, it is activated inside the cell by the transcription factor Smad, through which the p15 gene expression is upregulated, thereby inhibiting CDK4 which results in the arresting cell-cycle at the G1 stage. TGF-β1, on the other hand, acts through the Smad and non-Smad pathway. Upon the activation of the Smad pathway, transcription factor Smad2/3 is phosphorylated, which makes complexes with Smad4 and they induce snail gene expression and collagen production and also induces fibrosis. The non-Smad or TAK1 pathway contains PI3K/AKT, Pho-like GTPase, MAPKsMMK3-P38, and MMK4-JNK. TAK1 or TGF-β1 activated kinase1 belongs to the MAPK family, a serine-threonine kinase that is activated by TGF-β1 ( and ). The combination of map kinase with TGF-β 1 signaling pathways induce epithelial cells to undergo changes and become myofibroblasts and it is involved in normal kidney physiology and different types of kidney disease. The kinase is divided into two groups: the first group contains ERK1, 2, 5, p38 kinase alpha, beta, delta, JNK1, 2 and the second group contains ERKs 3, 4, 7, 8. Map kinases are involved in regulation, proliferation, differentiation, apoptosis, inflammation, and fibrosis. MAP kinases are expressed in all cell types. In fact, the low-level activity of the map kinase is observed in normal human and rodent kidneys. Angiotensin II, IL1, and hypoglycemia may increase the expression of the TGF-β1 transcription gene in cases of renal injury.

Possible Homo sapiens genes, matched automatically to the figure's text: TGFB1, SMAD2, SMAD1
